Pik3r1, phosphoinositide-3-kinase, regulatory subunit 1 (alpha) (Rattus norvegicus)
============================================================

Lipid-related gene in the LIPID MAPS Proteome Database (LMP012515). Gene ID 25513. UniProt Q63787.

Synonyms: PI3KA;
Alternate names: phosphatidylinositol 3-kinase regulatory subunit alpha; ptdIns-3-kinase p85-alpha; PI3-kinase p85 subunit alpha; PI3-kinase subunit p85-alpha; PI3K regulatory subunit alpha; PI3-kinase regulatory subunit alpha; ptdIns-3-kinase regulatory subunit alpha; ptdIns-3-kinase regulatory subunit p85-alpha; phosphatidylinositol 3-kinase 85 kDa regulatory subunit alpha; Phosphoinositide 3-kinase p85 (other splicing variants: p55 and p50); Phosphoinositide 3-kinase, regulatory subunit, polypeptide 1 (p85 alpha); phosphatidylinositol 3-kinase, regulatory subunit, polypeptide 1 (p85 alpha);
Map Location: 2q12
Function: Binds to activated (phosphorylated) protein-Tyr kinases, through its SH2 domain, and acts as an adapter, mediating the association of the p110 catalytic unit to the plasma membrane. Necessary for the insulin-stimulated increase in glucose uptake and glycogen synthesis in insulin-sensitive tissues. Plays an important role in signaling in response to FGFR1, FGFR2, FGFR3, FGFR4, KITLG/SCF, KIT, PDGFRA and PDGFRB. Likewise, plays a role in ITGB2 signaling (By similarity)
Ptm: Phosphorylated. Tyrosine phosphorylated in response to signaling by FGFR1, FGFR2, FGFR3 and FGFR4. Phosphorylated by CSF1R. Phosphorylated on tyrosine residues by TEK/TIE2. Dephosphorylated by PTPRJ. Phosphorylated by PIK3CA at Ser-608; phosphorylation is stimulated by insulin and PDGF. The relevance of phosphorylation by PIK3CA is however unclear. Phosphorylated in response to KIT and KITLG/SCF. Phosphorylated by FGR and ERBB4 (By similarity)
Ptm: Polyubiquitinated in T-cells by CBLB; which does not promote proteasomal degradation but impairs association with CD28 and CD3Z upon T-cell activation
Similarity: Belongs to the PI3K p85 subunit family
Similarity: Contains 1 Rho-GAP domain. {ECO:0000255 PROSITE- ProRule:PRU00172}.
Similarity: Contains 1 SH3 domain. {ECO:0000255 PROSITE- ProRule:PRU00192}.
Similarity: Contains 2 SH2 domains. {ECO:0000255 PROSITE- ProRule:PRU00191}.
Subunit: Heterodimer of a regulatory subunit PIK3R1 and a p110 catalytic subunit (PIK3CA, PIK3CB or PIK3CD). Interacts with phosphorylated LAT, LAX1, TRAT1 and LIME1 upon TCR and/or activation. Interacts with phosphorylated TOM1L1. Interacts with CBLB. The SH2 domains interact with the YTHM motif of phosphorylated INSR in vitro. Also interacts with tyrosine- phosphorylated IGF1R in vitro. Interacts with CD28 and CD3Z upon T-cell activation. Interacts with NISCH, SOCS7 and HCST (By similarity). Interacts with IRS1 and phosphorylated IRS4. Interacts with RUFY3. Interacts with FGFR1, FGFR2, FGFR3 and FGFR4 (phosphorylated) (Probable). Interacts with AXL, FASLG, FER, FGR, HCK, KIT and BCR (By similarity). Interacts with PDGFRA (tyrosine phosphorylated) and PDGFRB (tyrosine phosphorylated). Interacts (via SH2 domain) with CSF1R (tyrosine phosphorylated). Interacts with ERBB4 (phosphorylated). Interacts (via SH2 domain) with TEK/TIE2 (tyrosine phosphorylated). Interacts with LYN (via SH3 domain); this enhances enzyme activity (By similarity). Interacts with NTRK1 (phosphorylated upon ligand-binding) (By similarity). Interacts with PTK2/FAK1. {ECO:0000250, ECO:0000269 PubMed:8628286, ECO:0000269 PubMed:8824286, ECO:0000305}.
Tissue Specificity: The P85-alpha isoform is widely expressed. Expression of the P55-alpha isoform is highest in brain and skeletal muscle. The P50-alpha isoform is abundant in liver with lower levels in brain and muscle.
KEGG pathways: Acute myeloid leukemia; Adrenergic signaling in cardiomyocytes; Aldosterone-regulated sodium reabsorption; Amoebiasis; AMPK signaling pathway; Apoptosis; Bacterial invasion of epithelial cells; B cell receptor signaling pathway; cAMP signaling pathway; Carbohydrate digestion and absorption; cGMP-PKG signaling pathway; Chagas disease (American trypanosomiasis); Chemokine signaling pathway; Cholinergic synapse; Chronic myeloid leukemia; Colorectal cancer; Endometrial cancer; Epstein-Barr virus infection; ErbB signaling pathway; Estrogen signaling pathway; Fc epsilon RI signaling pathway; Fc gamma R-mediated phagocytosis; Focal adhesion; FoxO signaling pathway; Glioma; Hepatitis B; Hepatitis C; HIF-1 signaling pathway; HTLV-I infection; Inflammatory mediator regulation of TRP channels; Influenza A; Insulin signaling pathway; Jak-STAT signaling pathway; Leukocyte transendothelial migration; Measles; Melanoma; mTOR signaling pathway; Natural killer cell mediated cytotoxicity; Neurotrophin signaling pathway; Non-alcoholic fatty liver disease (NAFLD); Non-small cell lung cancer; Osteoclast differentiation; Oxytocin signaling pathway; Pancreatic cancer; Pathways in cancer; Phosphatidylinositol signaling system; PI3K-Akt signaling pathway; Platelet activation; Progesterone-mediated oocyte maturation; Prolactin signaling pathway; Prostate cancer; Proteoglycans in cancer; Rap1 signaling pathway; Ras signaling pathway; Regulation of actin cytoskeleton; Renal cell carcinoma; Signaling pathways regulating pluripotency of stem cells; Small cell lung cancer; T cell receptor signaling pathway; Thyroid hormone signaling pathway; TNF signaling pathway; Toll-like receptor signaling pathway; Toxoplasmosis; Type II diabetes mellitus; VEGF signaling pathway; Viral carcinogenesis
Reactome pathways: Adaptive Immune System; Antigen activates B Cell Receptor (BCR) leading to generation of second messengers; CD28 co-stimulation; CD28 dependent PI3K/Akt signaling; Cell-Cell communication; Cell surface interactions at the vascular wall; Constitutive PI3K/AKT Signaling in Cancer; Costimulation by the CD28 family; Cytokine Signaling in Immune system; DAP12 interactions; DAP12 signaling; Disease; Downstream signaling events of B Cell Receptor (BCR); Downstream signaling of activated FGFR; Downstream signal transduction; Downstream TCR signaling; Fc epsilon receptor (FCERI) signaling; Fcgamma receptor (FCGR) dependent phagocytosis; GAB1 signalosome; G alpha (12/13) signalling events; G alpha (q) signalling events; Gastrin-CREB signalling pathway via PKC and MAPK; GP1b-IX-V activation signalling; GPCR downstream signaling; GPVI-mediated activation cascade; Hemostasis; IGF1R signaling cascade; Immune System; Innate Immune System; Insulin receptor signalling cascade; Interleukin-2 signaling; Interleukin-3, 5 and GM-CSF signaling; Interleukin-7 signaling; Interleukin receptor SHC signaling; IRS-mediated signalling; IRS-related events; IRS-related events triggered by IGF1R; Metabolism; Metabolism of lipids and lipoproteins; Nephrin interactions; NGF signalling via TRKA from the plasma membrane; Phospholipid metabolism; PI3K/AKT activation; PI3K/AKT Signaling in Cancer; PI-3K cascade; PI3K Cascade; PI3K events in ERBB2 signaling; PI3K events in ERBB4 signaling; PI Metabolism; PIP3 activates AKT signaling; Platelet activation, signaling and aggregation; Regulation of signaling by CBL; Role of LAT2/NTAL/LAB on calcium mobilization; Role of phospholipids in phagocytosis; Signaling by constitutively active EGFR; Signaling by EGFR; Signaling by EGFR in Cancer; Signaling by ERBB2; Signaling by ERBB4; Signaling by FGFR; Signaling by FGFR1 fusion mutants; Signaling by FGFR1 mutants; Signaling by FGFR in disease; Signaling by FGFR mutants; Signaling by GPCR; Signaling by Insulin receptor; Signaling by Interleukins; Signaling by PDGF; Signaling by SCF-KIT; Signaling by the B Cell Receptor (BCR); Signaling by Type 1 Insulin-like Growth Factor 1 Receptor (IGF1R); Signaling by VEGF; Signalling by NGF; Signal Transduction; Synthesis of PIPs at the plasma membrane; TCR signaling; Tie2 Signaling; VEGFA-VEGFR2 Pathway
GO function: 1-phosphatidylinositol-3-kinase activity (TAS); 1-phosphatidylinositol-3-kinase regulator activity (IDA); ATPase binding (IPI); calmodulin binding (IPI); ErbB-3 class receptor binding (ISS); estrogen receptor binding (IPI); insulin-like growth factor receptor binding (ISS); insulin receptor binding (ISS); insulin receptor substrate binding (ISS); phosphatidylinositol 3-kinase binding (IPI); phosphatidylinositol 3-kinase regulator activity (ISS); phosphoprotein binding (IPI); platelet-derived growth factor receptor binding (IPI); protein C-terminus binding (IDA); protein domain specific binding (IPI); protein kinase binding (IPI); receptor binding (IPI); receptor tyrosine kinase binding (IPI); ubiquitin protein ligase binding (IPI)
GO process: aging (IEP); cellular response to fatty acid (IEP); cellular response to insulin stimulus (IEP); glucose metabolic process (IMP); insulin-like growth factor receptor signaling pathway (ISS); insulin receptor signaling pathway (ISS); negative regulation of blood pressure (IMP); negative regulation of cell-cell adhesion (IMP); negative regulation of heart rate (IMP); negative regulation of muscle cell apoptotic process (IMP); negative regulation of proteolysis (IMP); negative regulation of smooth muscle cell proliferation (IMP); phosphatidylinositol-3-phosphate biosynthetic process (IDA); phosphatidylinositol phosphorylation (ISS); positive regulation of cell migration (IMP); positive regulation of gene expression (IMP); positive regulation of myoblast differentiation (IMP); positive regulation of protein phosphorylation (IMP); regulation of phosphatidylinositol 3-kinase activity (IDA); response to amino acid (IEP); response to cAMP (IDA); response to dexamethasone (IEP); response to drug (IEP); response to estradiol (IEP); response to ethanol (IEP); response to fatty acid (IEP); response to fructose (IEP); response to glucocorticoid (IDA); response to growth factor (IEP); response to insulin (IDA); response to iron(II) ion (IEP); response to nutrient (IEP); response to progesterone (IEP); response to testosterone (IEP); response to yeast (IEP)
GO component: cytosol (TAS); membrane (IDA); neuron projection (IDA); nucleus (IDA); phosphatidylinositol 3-kinase complex (IDA); phosphatidylinositol 3-kinase complex, class IA (ISS); plasma membrane (IDA); protein complex (IDA)
Domains: PI3 kinase, P85 regulatory subunit; Rho GTPase activation protein; Rho GTPase-activating protein domain; SH2 domain; SH3_domain; Variant SH3 domain